iHN637: Purine metabolism
Organism: Clostridium ljungdahlii DSM 13528
26 reactions and 36 genes.

1. Adenine deaminase (ADD), EC 3.5.4.2
   Adenine + H2O + H+ => Hypoxanthine + Ammonium  (cytosol)
   Genes: CLJU_RS11775 or CLJU_RS12870 or CLJU_RS14750

2. Hypoxanthine phosphoribosyltransferase (Hypoxanthine) (HXPRT), EC 2.4.2.8
   Hypoxanthine + 5-Phospho-alpha-D-ribose 1-diphosphate => IMP + Diphosphate  (cytosol)
   Genes: CLJU_RS16720 or CLJU_RS20465

3. Adenylosuccinate synthase (ADSS), EC 6.3.4.4
   L-Aspartate + GTP + IMP => N6-(1,2-Dicarboxyethyl)-AMP + GDP + 2 H+ + Phosphate  (cytosol)
   Genes: CLJU_RS20860

4. Adenylsuccinate lyase (ADSL1r), EC 4.3.2.2
   N6-(1,2-Dicarboxyethyl)-AMP => AMP + Fumarate  (cytosol)
   Genes: CLJU_RS06565

5. IMP cyclohydrolase (IMPC), EC 2.1.2.3, 3.5.4.10
   H2O + IMP <=> 5-Formamido-1-(5-phospho-D-ribosyl)imidazole-4-carboxamide  (cytosol)
   Genes: CLJU_RS04230 or CLJU_RS10900

6. Phosphoribosylaminoimidazolecarboxamide formyltransferase (AICART), EC 2.1.2.3
   10-Formyltetrahydrofolate + 5-Amino-1-(5-Phospho-D-ribosyl)imidazole-4-carboxamide <=> 5-Formamido-1-(5-phospho-D-ribosyl)imidazole-4-carboxamide + 5,6,7,8-Tetrahydrofolate  (cytosol)
   Genes: CLJU_RS04230 or CLJU_RS10900

7. Phosphoribosylglycinamide formyltransferase (GARFT), EC 2.1.2.2
   10-Formyltetrahydrofolate + N1-(5-Phospho-D-ribosyl)glycinamide <=> N2-Formyl-N1-(5-phospho-D-ribosyl)glycinamide + H+ + 5,6,7,8-Tetrahydrofolate  (cytosol)
   Genes: CLJU_RS04225

8. Phosphoribosylformylglycinamidine synthase (PRFGS), EC 6.3.5.3
   ATP + N2-Formyl-N1-(5-phospho-D-ribosyl)glycinamide + L-Glutamine + H2O => ADP + 2-(Formamido)-N1-(5-phospho-D-ribosyl)acetamidine + L-Glutamate + H+ + Phosphate  (cytosol)
   Genes: CLJU_RS05660

9. Phosphoribosylaminoimidazole synthase (PRAIS), EC 6.3.3.1
   ATP + 2-(Formamido)-N1-(5-phospho-D-ribosyl)acetamidine => ADP + 5-amino-1-(5-phospho-D-ribosyl)imidazole + 2 H+ + Phosphate  (cytosol)
   Genes: CLJU_RS04220

10. Phosphoribosylaminoimidazole carboxylase (AIRCr), EC 4.1.1.21
   5-amino-1-(5-phospho-D-ribosyl)imidazole + CO2 <=> 5-amino-1-(5-phospho-D-ribosyl)imidazole-4-carboxylate + H+  (cytosol)
   Genes: CLJU_RS04205

11. Phosphoribosylaminoimidazolesuccinocarboxamide synthase (PRASCSi), EC 6.3.2.6
   5-amino-1-(5-phospho-D-ribosyl)imidazole-4-carboxylate + L-Aspartate + ATP <=> (S)-2-[5-Amino-1-(5-phospho-D-ribosyl)imidazole-4-carboxamido]succinate + ADP + H+ + Phosphate  (cytosol)
   Genes: CLJU_RS04210

12. Adenylosuccinate lyase (ADSL2r), EC 4.3.2.2
   (S)-2-[5-Amino-1-(5-phospho-D-ribosyl)imidazole-4-carboxamido]succinate => 5-Amino-1-(5-Phospho-D-ribosyl)imidazole-4-carboxamide + Fumarate  (cytosol)
   Genes: CLJU_RS06565

13. IMP dehydrogenase (IMPD), EC 1.1.1.205
   H2O + IMP + NAD+ => H+ + NADH + Xanthosine 5'-phosphate  (cytosol)
   Genes: CLJU_RS18305

14. GMP synthase (GMPS2), EC 6.3.5.2
   ATP + L-Glutamine + H2O + Xanthosine 5'-phosphate => AMP + L-Glutamate + GMP + 2 H+ + Diphosphate  (cytosol)
   Genes: CLJU_RS18300

15. Guanylate kinase (GMP:ATP) (GK1), EC 2.7.4.8
   ATP + GMP <=> ADP + GDP  (cytosol)
   Genes: CLJU_RS06145

16. Hypoxanthine dehydrogenase (HXAND), EC 1.17.1.4
   H2O + Hypoxanthine + NAD+ => H+ + NADH + Xanthine  (cytosol)
   Genes: (CLJU_RS11600 and CLJU_RS11605 and CLJU_RS11610) or (CLJU_RS11750 and CLJU_RS11755 and CLJU_RS11760) or (CLJU_RS14760 and CLJU_RS14765 and CLJU_RS14770)

17. Xanthine dehydrogenase (XAND), EC 1.17.1.4
   H2O + NAD+ + Xanthine => H+ + NADH + Urate  (cytosol)
   Genes: (CLJU_RS11600 and CLJU_RS11605 and CLJU_RS11610) or (CLJU_RS11750 and CLJU_RS11755 and CLJU_RS11760) or (CLJU_RS14760 and CLJU_RS14765 and CLJU_RS14770)

18. ADPribose diphosphatase (ADPRDP), EC 3.6.1.13
   ADPribose + H2O => AMP + 2 H+ + Alpha-D-Ribose 5-phosphate  (cytosol)
   Genes: CLJU_RS05505

19. Phosphoribosylpyrophosphate synthetase (PRPPS), EC 2.7.6.1
   ATP + Alpha-D-Ribose 5-phosphate <=> AMP + H+ + 5-Phospho-alpha-D-ribose 1-diphosphate  (cytosol)
   Genes: CLJU_RS20580

20. Glutamine phosphoribosyldiphosphate amidotransferase (GLUPRT), EC 2.4.2.14
   L-Glutamine + H2O + 5-Phospho-alpha-D-ribose 1-diphosphate => L-Glutamate + Diphosphate + 5-Phospho-beta-D-ribosylamine  (cytosol)
   Genes: CLJU_RS04215

21. Phosphoribosylglycinamide synthase (PRAGSr), EC 6.3.4.13
   ATP + Glycine + 5-Phospho-beta-D-ribosylamine => ADP + N1-(5-Phospho-D-ribosyl)glycinamide + H+ + Phosphate  (cytosol)
   Genes: CLJU_RS04235

22. Guanine phosphoribosyltransferase (GUAPRT), EC 2.4.2.8, 2.4.2.7, 2.4.2.22
   Guanine + 5-Phospho-alpha-D-ribose 1-diphosphate => GMP + Diphosphate  (cytosol)
   Genes: CLJU_RS20465 or CLJU_RS16720

23. Allantoin transport in via proton symport (ALLTNt2r)
   Allantoin [extracellular space] + H+ [extracellular space] <=> Allantoin [cytosol] + H+ [cytosol]
   Genes: CLJU_RS07525 or CLJU_RS07510

24. Allantoinase (ALLTN), EC 3.5.2.5
   Allantoin + H2O => Allantoate + H+  (cytosol)
   Genes: CLJU_RS07520 or CLJU_RS07515

25. GTP diphosphokinase (GTPDPK), EC 2.7.6.5
   ATP + GTP => AMP + Guanosine 3'-diphosphate 5'-triphosphate + H+  (cytosol)
   Genes: CLJU_RS16615

26. Guanine deaminase (GUAD), EC 3.5.4.3
   Guanine + H2O + H+ => Ammonium + Xanthine  (cytosol)
   Genes: CLJU_RS11785

Genes: CLJU_RS11775, CLJU_RS12870, CLJU_RS14750, CLJU_RS05505, CLJU_RS06565, CLJU_RS20860, CLJU_RS04205, CLJU_RS04230, CLJU_RS10900, CLJU_RS07520, CLJU_RS07515, CLJU_RS07525, CLJU_RS07510, CLJU_RS06145, CLJU_RS04215, CLJU_RS04225, CLJU_RS18300, CLJU_RS16615, CLJU_RS11785, CLJU_RS16720, CLJU_RS20465, CLJU_RS11600, CLJU_RS11605, CLJU_RS11610, CLJU_RS11750, CLJU_RS11755, CLJU_RS11760, CLJU_RS14760, CLJU_RS14765, CLJU_RS14770, CLJU_RS18305, CLJU_RS04235, CLJU_RS04220, CLJU_RS04210, CLJU_RS05660, CLJU_RS20580